Melitten
Sus scrofa, Comparative Toxicogenomics Database, MeSH D008555

Melitten results in increased activity of protein:
- PLA2G1B (PMID 9092818)

Melitten results in increased expression of mRNA:
- SELE (PMID 10769290)

Interactions in context:
- IL4 protein results in decreased susceptibility to Melitten (PMID 20017192)
